EC 3.1.7.1: prenyl-diphosphatase (BRENDA)
Reaction: Prenyl diphosphate + H2O = Prenol + diphosphate
Class: Hydrolases > Acting on ester bonds > Diphosphoric-monoester hydrolases
Synonyms: allyl diphosphatase, farnesyl diphosphatase, FDPase, geranylgeranyl diphosphatase, GGDPase, More, prenol pyrophosphatase, prenol pyrophosphate pyrophosphohydrolase, prenol-pyrophosphatase, prenyl-pyrophosphatase, prenylphosphatase
MetaCyc pathways: geraniol biosynthesis (cytosol); gluconeogenesis III; methylbutenol biosynthesis; plaunotol biosynthesis
KEGG pathways: Biosynthesis of secondary metabolites; Diterpenoid biosynthesis; Starch and sucrose metabolism

Perez, L.M.; Taucher, G.; Cori, O. Hydrolysis of allylic phosphates by enzymes from the flavedo of Citrus sinensis (1980), Phytochemistry, 19, 183-187.
Organisms: Citrus sinensis
Natural substrates and products: prenyl diphosphate + H2O -> prenol + diphosphate
Substrates and products: citronellyl diphosphate + H2O -> citronellol + diphosphate; copalyl diphosphate + H2O -> copalol + diphosphate; farnesyl diphosphate + H2O -> farnesol + diphosphate; geranyl diphosphate + H2O -> geraniol + diphosphate; geranyl geranyl diphosphate + H2O -> geranylgeraniol + diphosphate; geranyl monophosphate + H2O -> geraniol + phosphate; isopentenyl diphosphate + H2O -> isopentenol + diphosphate; neryl diphosphate + H2O -> nerol + diphosphate; neryl monophosphate + H2O -> nerol + phosphate
Inhibitors (-): 5,5'-dithiobis-(2-nitrobenzoic acid); ATP (inhibits NPP and GPP hydrolysis); Ca2+ (decreases the rate of hydrolysis of several substrates at higher concentrations); EDTA; Mg2+ (decreases the rate of hydrolysis of several substrates at higher concentrations); Mn2+ (decreases the rate of hydrolysis of several substrates at higher concentrations); phosphate (inhibits NPP and GPP hydrolysis)
Source tissue: flavedo
pH optimum: 5.5; 6 (for p-nitrophenylphosphate or AMP hydrolysis)
Storage: -20°C, 1 year as a freeze dried powder; 4°C, in 50 mM Tris-HCL, pH 7, half-life of 21 days
Purification: 3000fold, partially purified, phosphocellulose fraction
Names used: prenylphosphatase

Tsai, S.C.; Gaylor, J.L. Testicular sterols. V. Preparation and partial purification of a microsomal prenol pyrophosphate pyrophophohydrolase (1966), J. Biol. Chem., 241, 4043-4050.
Organisms: Rattus norvegicus
Natural substrates and products: prenyl diphosphate + H2O -> prenol + diphosphate
Substrates and products: farnesyl diphosphate + H2O -> farnesol + diphosphate; glucose-6-phosphate + H2O -> glucose + phosphate; isopentenyl diphosphate + H2O -> isopentenol + diphosphate; mevalonate-5-phosphate + H2O -> mevalonate + phosphate
Metals and ions: Mg2+ (3 mM stimulates the testicular enzyme 4-10fold)
Activators (+): ATP (0.93 mM stimulates rate of hydrolysis)
Inhibitors (-): 1-butanol; 3',5'-cAMP; arsenite; Co2+; Cu2+; dimethylallyl diphosphate; farnesoic acid; isopentenyl diphosphate; Mg2+ (loss of about 88% of activity at 10 mM); Mn2+; NaF; Plasma albumin; Zn2+
KM: 0.7-1.2 mM for farnesol-diphosphate; 4-10 mM for dimethylallyl diphosphate
Localisation: microsome
Source tissue: liver; testis
pH optimum: 7.8 (enzyme in crude acetone powder); 8.8 (purified enzyme)
Storage: frozen preperations retained activity for 1 month
Purification: 125fold, partially purified
Names used: prenol pyrophosphate pyrophosphohydrolase

Ha, S.B.; Lee, D.E.; Lee, H.J.; Song, S.J.; Back, K. Activities of soluble and microsomal farnesyl diphosphatases in Datura stramonium (2003), Biol. Plant., 47, 477-479.
Organisms: Datura stramonium
Substrates and products: farnesyl diphosphate + H2O -> farnesol + diphosphate
Metals and ions: Mg2+-independent
Activators (+): ATP (0.05 mM, 8% activation of soluble FDPase activity); isopentenyl diphosphate (20% activation of soluble FDPase activity at 0.1 mM and of microsomal FDPase activity at 0.02 mM); p-nitrophenyl phosphate (0.05 mM, 10% activation of soluble FDPase activity, 20% activation of microsomal FDPase activity)
Inhibitors (-): geranyl diphosphate (0.1 mM: 16% inhibition of soluble FDPase activity, 0.05 mM: 26% inhibition of microsomal FDPase activity, competitive); geranylgeranyl diphosphate (0.05 mM, 16% inhibition of soluble and 38% inhibition of microsomal FDPase activity, competitive); not inhibited by ATP or p-nitrophenyl phosphate
Localisation: microsome (FDPase is constitutively expressed in the soluble and microsomal fractions, they may be distinct enzymes); soluble (FDPase is constitutively expressed in the soluble and microsomal fractions, they may be distinct enzymes)
Source tissue: flower (highest soluble FDPase activity in fruit and flower); fruit (highest soluble FDPase activity in fruit and flower); leaf (lower soluble FDPase activity than in fruit and flower); root (lower soluble FDPase activity than in fruit and flower, highest microsomal FDPase activity)
pH optimum: 5.2 (microsomal FDPase); 6 (soluble FDPase)
Temperature optimum: 35 °C (assay at)
Names used: farnesyl diphosphatase; FDPase; prenol pyrophosphatase

Nah, J.; Song, S.J.; Back, K. Partial characterization of farnesyl and geranylgeranyl diphosphatases induced in rice seedlings by UV-C irradiation (2001), Plant Cell Physiol., 42, 864-867.
Organisms: Oryza sativa
Protein: cv. Nakdong
Natural substrates and products: isoprenoid pathway, FDPase may play an important role in regulating the isoprenoid biosynthetic pathway in cells exposed to UV-C radiation
Substrates and products: farnesyl diphosphate + H2O -> farnesol + diphosphate (FDPase); geranylgeranyl diphosphate + H2O -> geranylgeraniol + diphosphate (GGDPase)
Metals and ions: FDPase and GGDPase are both Mg2+-independent
Activators (+): FDPase and GGDPase are induced in rice seedlings irradiated with UV-C
Inhibitors (-): farnesyl diphosphate (GGDPase activity, 0.1 mM, 50% inhibition); geranyl diphosphate (FDPase activity, 0.1 mM, 50% inhibition, no inhibition of GGDPase); geranylgeranyl diphosphate (FDPase activity, 0.005 mM, 50% inhibition); isopentenyl diphosphate (GGDPase activity, 0.05 mM, 50% inhibition)
Specific activity: the relative specific activity of FDPase is much higher than the specific activity of GGDPase
Localisation: microsome (FDPase and GGDPase); not in the cytoplasm
Source tissue: seedling
pH optimum: 6.8 (FDPase); 7.9 (GGDPase)
Temperature optimum: 35 °C (assay at)
Names used: allyl diphosphatase; farnesyl diphosphatase; FDPase; geranylgeranyl diphosphatase; GGDPase; FDPase and GGDPase are two distinct allyl diphosphatases specifically hydrolyzing farnesyl diphosphate and geranylgeranyl diphosphate, respectively